Focal adhesion: PI3K-Akt-mTOR-signaling
Organism: Homo sapiens. WikiPathways WP3932.
This pathway was inferred from Mus musculus pathway "Focal Adhesion-PI3K-Akt-mTOR-signaling pathway", WP2841 revision 89989, with a 94.0% conversion rate.
Classified as: signaling pathway; cell adhesion signaling pathway; mTOR signaling pathway

Cell-matrix adhesions play important roles in biological processes such as cell motility, cell proliferation, cell differentiation, regulation of gene expression and cell survival. Focal adhesions are structures formed at the cell-extracellular matrix contact points, consisting of bundles of actin filaments anchored to trans-membrane receptors of the integrin family through a complex of multiple proteins. In addition to participating in the structural link between membrane receptors and the actin cytoskeleton, focal adhesions also contain signaling molecules, such as protein kinases and phosphatases, their substrates, and various adapter proteins. Integrin signaling is dependent on the non-receptor tyrosine kinase activities of the FAK and src proteins and the adaptor protein functions of FAK, src and Shc to initiate downstream signaling events. These signaling events results in the reorganization of the actin cytoskeleton, which is essential for changes in cell shape and motility, and gene expression. 

Source: KEGG.

Proteins on this pathway have targeted assays available via the CPTAC Assay Portal.

Steps of the pathway (the order is not curated; it follows the arrows of the diagram):
1. (PRKAA1, PRKAA2) leads to PPARGC1A
2. (PRKAA1, PRKAA2) inhibits FOXA1
3. (PRKAA1, PRKAA2) inhibits ELAVL1
4. (PRKAA1, PRKAA2) inhibits SREBF1
5. (PRKAA1, PRKAA2) inhibits LIPE
6. (PRKAA1, PRKAA2) inhibits ACACA
7. (PRKAA1, PRKAA2) inhibits (GYS1, GYS2)
8. (PRKAA1, PRKAA2) inhibits TBC1D1
9. (PRKAA1, PRKAA2) leads to (PFKFB2, PFKFB1, PFKFB3, PFKFB4)
10. (PRKAA1, PRKAA2) inhibits (MLST8, MTOR, RPTOR)
11. (PRKAA1, PRKAA2) leads to (TSC1, TSC2)
12. FOXA1 leads to Cholesterol synthesis (dashed line)
13. ELAVL1 leads to Nuclear to cytoplasm translocation (dashed line)
14. SREBF1 leads to Fatty acid biosynthesis (dashed line)
15. LIPE leads to Lypolysis (dashed line)
16. ACACA leads to Fatty acid biosynthesis (dashed line)
17. (GYS1, GYS2) leads to Glycogen synthesis (dashed line)
18. TBC1D1 inhibits (RAB8A, RAB2A, RAB10, RAB11B, RAB14)
19. (RAB8A, RAB2A, RAB10, RAB11B, RAB14) leads to (SLC2A4, SLC2A1, SLC2A3, SLC2A2)
20. (PFKFB2, PFKFB1, PFKFB3, PFKFB4) leads to Glycolysis / gluconeogenesis (dashed line)
21. (MLST8, MTOR, RPTOR) leads to HIF1A (dashed line)
22. (MLST8, MTOR, RPTOR) leads to (RPS6KB2, RPS6KB1)
23. (MLST8, MTOR, RPTOR) inhibits EIF4EBP1
24. (MLST8, MTOR, RPTOR) inhibits ULK1
25. HIF1A leads to VEGF signaling / angiogenesis (dashed line)
26. (RPS6KB2, RPS6KB1) leads to RPS6
27. (RPS6KB2, RPS6KB1) leads to EIF4B
28. RPS6 leads to Cell growth Protein synthesis (dashed line)
29. EIF4B leads to Cell growth Protein synthesis (dashed line)
30. EIF4EBP1 inhibits (EIF4E, EIF4E2, EIF4E1B)
31. ULK1 leads to Autophagy (dashed line)
32. (TSC1, TSC2) inhibits RHEB
33. RHEB leads to (MLST8, MTOR, RPTOR)
34. (LOC235580, COL4A2, CHAD, TNR, COL11A2, LAMB3, COMP, COL1A2, FN1, THBS2, COL5A1, RELN, LAMC3, LAMC2, LAMB1, COL4A6, TNC, COL5A2, LAMA4, COL4A1, LAMA3, LAMC1, LAMB2, THBS4, COL2A1, THBS3, LAMA5, IBSP, COL6A2, VWF, TNXB, TNN, SPP1, LAMA2, COL3A1, LAMA1, VTN, THBS1, COL1A1, COL11A1, COL5A3, COL4A4) leads to (ITGA5, ITGAE, ITGAX, ITGAD, ITGA7, ITGA2B, ITGA9, ITGA2, PELO, ITGA3, ITGA8, ITGA10, ITGAV, ITGA6, ITGAM, ITGAL, ITGA4, ITGA11)
35. PTK2 leads to (PIK3CA, PIK3R1, PIK3IP1, PIK3R2, PIK3CB, PIK3CD, PIK3R4)
36. (PIK3CA, PIK3R1, PIK3IP1, PIK3R2, PIK3CB, PIK3CD, PIK3R4) leads to PIP3
37. PIP3 leads to PDPK1
38. PIP3 leads to (AKT1, AKT3, AKT2)
39. PDPK1 leads to (AKT1, AKT3, AKT2)
40. (AKT1, AKT3, AKT2) inhibits (TSC1, TSC2)
41. (AKT1, AKT3, AKT2) inhibits AKT1S1 {P}
42. (AKT1, AKT3, AKT2) inhibits GSK3B {P}
43. (AKT1, AKT3, AKT2) inhibits CDKN1A {P}
44. (AKT1, AKT3, AKT2) inhibits FOXO3 {P}
45. (AKT1, AKT3, AKT2) inhibits BAD {P}
46. (AKT1, AKT3, AKT2) inhibits CASP9 {P}
47. (AKT1, AKT3, AKT2) leads to IKBKG {P}
48. (AKT1, AKT3, AKT2) leads to MDM2 {P}
49. (AKT1, AKT3, AKT2) leads to (ATF2, CREB3, CREB1, ATF4, CREB3L2, CREB3L3, ATF6B, CREB3L1, CREB3L4, CREB5)
50. (AKT1, AKT3, AKT2) leads to (NOS2 {P}, NOS3 {P}, NOS1 {P})
51. AKT1S1 {P} inhibits (MLST8, MTOR, RPTOR)
52. GSK3B {P} leads to Glycolysis / gluconeogenesis (dashed line)
53. BAD {P} leads to Cell survival (dashed line)
54. CASP9 {P} leads to Cell survival (dashed line)
55. IKBKG {P} leads to Cell survival (dashed line)
56. MDM2 {P} leads to Cell survival (dashed line)
57. (ATF2, CREB3, CREB1, ATF4, CREB3L2, CREB3L3, ATF6B, CREB3L1, CREB3L4, CREB5) leads to Cell survival (dashed line)
58. (NOS2 {P}, NOS3 {P}, NOS1 {P}) leads to Cell proliferation Angiogenesis DNA repair (dashed line)
59. Energy stress leads to (STK11, STRADA, CAB39, CAB39L)
60. (STK11, STRADA, CAB39, CAB39L) leads to (PRKAA1, PRKAA2)
61. EIF4E2 leads to Cell growth Protein synthesis (dashed line)
62. Hypoxia leads to DDIT4
63. DDIT4 leads to (TSC1, TSC2)
64. (EFNA1, FGF1, FGF11, FGF10, EFNA2, EGF, FGF12, CSF1, ANGPT4, ANGPT2, ANGPT1, VEGFA, EFNA3, EFNA4, EFNA5, FGF14, FGF13, FGF19, FGF17, FGF18, FGF2, FGF3, FGF4, FGF6, FGF7, FGF8, FGF9, VEGFD, HGF, IGF1, INS, KITLG, Kik1b4, VEGFC, VEGFB, PDGFB, PGF, PDGFA, NGF, PDGFC, FGF21, Fgf23, FGF22, PDGFD, FGF20, FGF16) leads to (FGFR2, KDR, INSR, FGFR3, IGF1R, KIT, FGFR1, EPHA2, EGFR, CSF1R, FGFR4, FLT1, FLT4, NGFR, MET, PDGFRA, PDGFRB, TEK)
65. (FGFR2, KDR, INSR, FGFR3, IGF1R, KIT, FGFR1, EPHA2, EGFR, CSF1R, FGFR4, FLT1, FLT4, NGFR, MET, PDGFRA, PDGFRB, TEK) leads to GRB2
66. (FGFR2, KDR, INSR, FGFR3, IGF1R, KIT, FGFR1, EPHA2, EGFR, CSF1R, FGFR4, FLT1, FLT4, NGFR, MET, PDGFRA, PDGFRB, TEK) leads to (IRS1, IRS4, Irs3, IRS2)
67. GRB2 leads to SOS1
68. SOS1 leads to (NRAS, KRAS, HRAS)
69. (NRAS, KRAS, HRAS) leads to RAF1
70. (NRAS, KRAS, HRAS) leads to (PIK3CA, PIK3R1, PIK3IP1, PIK3R2, PIK3CB, PIK3CD, PIK3R4)
71. RAF1 leads to MAPK1
72. (IRS1, IRS4, Irs3, IRS2) leads to (PIK3CA, PIK3R1, PIK3IP1, PIK3R2, PIK3CB, PIK3CD, PIK3R4)
73. (IRS1, IRS4, Irs3, IRS2) leads to (PIK3C2B, PIK3C2A, Pik3c2g)
74. (PIK3C2B, PIK3C2A, Pik3c2g) leads to PIP3
75. (Gm2436, PPP2CB, PPP2CA, Gm2446, PPP2R5D, PPP2R5B, PPP2R2B, PPP2R1B, Ppp2r3d, PPP2R3A, PPP2R5C, PPP2R5E, PPP2R2C, PPP2R1A, PPP2R2D, PPP2R5A, PPP2R3C) inhibits (PRKAA1, PRKAA2)
76. (Gm2436, PPP2CB, PPP2CA, Gm2446, PPP2R5D, PPP2R5B, PPP2R2B, PPP2R1B, Ppp2r3d, PPP2R3A, PPP2R5C, PPP2R5E, PPP2R2C, PPP2R1A, PPP2R2D, PPP2R5A, PPP2R3C) inhibits (AKT1, AKT3, AKT2)
77. CDKN1B {P} leads to Cell cycle (dashed line)
78. PTEN inhibits PIP3
79. NO inhibits IRS1
80. Insulin leads to (Ins1, Ins2)
81. (Ins1, Ins2) leads to Insr
82. Insr leads to (IRS1, IRS4, Irs3, IRS2)
83. FOXO1 {P} leads to Cell cycle (dashed line)
84. (CSF3, EPO, IFNA7, CSH1, IFNB1, IL2, OSM, PRL, Gm12597, Ifna12) leads to (IL3RA, IL2RB, IFNAR1, OSMR, PRLR, IL7R, IL6R, CSF3R, IL2RA, EPOR, IL4R, IL2RG, IFNAR2, GHR)
85. (JAK3, JAK2, JAK1) leads to (PIK3CA, PIK3R1, PIK3IP1, PIK3R2, PIK3CB, PIK3CD, PIK3R4)
86. CRTC2 leads to (AKT1, AKT3, AKT2)
87. (GNG5, GNB2, GNB1, Gm5741, GNB4, GNGT1, GNG10, GNG12, GNB3, GNG2, GNG3, GNG4, GNG7, GNG8, GNGT2, GNG13, GNG11) leads to (PIK3R5, PIK3CG)
88. (PIK3R5, PIK3CG) leads to PIP3
89. (PHLPP1, PHLPP2) inhibits (AKT1, AKT3, AKT2)
90. HSP90AB1 leads to (AKT1, AKT3, AKT2)
91. (TCL1A, Mtcp1, TCL1B) leads to (AKT1, AKT3, AKT2)
92. Chemokines, Homones, Neurotransmitters leads to (CHRM1, LPAR1, F2R, CHRM2, LPAR5, LPAR2, LPAR3, LPAR6, LPAR4)

Also drawn, without a connecting line: (ITGB7, ITGB4, ITGB6, ITGB2, ITGB1, ITGB5, ITGB3, ITGB8); EPAS1; HIF3A; MAP2K1; MAP2K2; MAPK3; IKBKB {P}

Gene products (306): NOS2, NOS3, ITGA5, TSC1, PIK3CA, CSF3, GRB2, JAK3, JAK2, EPO, COL4A2, CHAD, ITGB7, TNR, STK11, COL11A2, LAMB3, IFNA7, CSH1, COMP, ITGAE, COL1A2, ITGB4, FN1, ITGAX, ITGAD, THBS2, IL3RA, PIK3R1, COL5A1, AKT1, RELN, PTK2, PIK3IP1, LAMC3, IL2RB, LAMC2, IFNAR1, LAMB1, ITGA7, ITGB6, ITGA2B, ITGA9, ITGA2, ITGB2, PIK3R2, COL4A6, PELO, OSMR, DDIT4, ITGA3, TNC, COL5A2, LAMA4, ITGA8, COL4A1, LAMA3, LAMC1, LAMB2, THBS4, COL2A1, JAK1, PIK3CB, THBS3, ITGA10, ITGAV, PRLR, IL7R, ITGA6, LAMA5, IL6R, ITGB1, IBSP, ITGAM, COL6A2, VWF, TNXB, ITGB5, TNN, SPP1, PTEN, LAMA2, CSF3R, IL2RA, EPOR, COL3A1, ITGAL, IL4R, LAMA1, SOS1, ITGB3, TSC2, PIK3CD, ITGB8, VTN, THBS1, AKT3, COL1A1, COL11A1, PIK3R4, COL5A3, IL2RG, IFNAR2, COL4A4, AKT2, ITGA4, GHR, ITGA11, PIK3R5, EFNA1, FGF1, FGF11, FGF10, EFNA2, EGF, FGF12, CSF1, ANGPT4, ANGPT2, ANGPT1, VEGFA, EFNA3, EFNA4, EFNA5, FGF14, FGF13, FGF19, FGF17, FGF18, FGF2, FGF3, FGF4, FGF6, FGF7, FGF8, FGF9, VEGFD, HGF, IGF1, INS, KITLG, VEGFC, VEGFB, PDGFB, PGF, PDGFA, NGF, PDGFC, FGF21, FGF23, FGF22, PDGFD, FGF20, FGF16, FGFR2, KDR, INSR, FGFR3, IGF1R, KIT, FGFR1, EPHA2, EGFR, CSF1R, FGFR4, FLT1, FLT4, NGFR, MET, PDGFRA, PDGFRB, TEK, AKT1S1, IFNB1, IL2, OSM, PRL, CHRM1, LPAR1, F2R, CHRM2, LPAR5, LPAR2, LPAR3, LPAR6, LPAR4, GNG5, GNB2, GNB1, GNB4, GNGT1, GNG10, GNG12, GNB3, GNG2, GNG3, GNG4, GNG7, GNG8, GNGT2, GNG13, GNG11, PIK3CG, NRAS, KRAS, HRAS, STRADA, CAB39, CAB39L, PRKAA1, PRKAA2, MLST8, RHEB, MTOR, RPTOR, HIF1A, ULK1, CRTC2, CDC37, HSP90AB1, PHLPP1, TCL1A, PDPK1, PPP2CB, PPP2CA, PPP2R5D, PPP2R5B, PPP2R2B, PPP2R1B, PPP2R3A, PPP2R5C, PPP2R5E, PPP2R2C, PPP2R1A, PPP2R2D, PPP2R5A, PPP2R3C, HSP90AA1, HSP90B1, PHLPP2, MTCP1, TCL1B, RAF1, MAP2K2, MAP2K1, MAPK1, MAPK3, GSK3B, FOXO3, FOXO1, IKBKB, BAD, CASP9, MDM2, IKBKG, CDKN1B, CDKN1A, ATF2, CREB3, CREB1, ATF4, CREB3L2, CREB3L3, ATF6B, CREB3L1, CREB3L4, CREB5, TBC1D1, RAB8A, RAB2A, RAB10, RAB11B, RAB14, SLC2A4, SLC2A1, SLC2A3, SLC2A2, PPARGC1A, GYS1, GYS2, PFKFB2, PFKFB1, PFKFB3, PFKFB4, LIPE, SREBF1, FOXA1, ACACA, ELAVL1, NOS1, EPAS1, HIF3A, RPS6KB2, EIF4EBP1, EIF4B, RPS6KB1, RPS6, EIF4E, EIF4E2, EIF4E1B, PIK3C2B, PIK3C2A, PIK3C2G, IRS1, IRS4, IRS2

Small molecules: NO (CHEBI:29120), Insulin (CHEBI:5931)

Diagram labels: DNA; Rab; ECM-receptor interactions; Metformin; PFK; Integrin alpha (ITGA); AMP/ATP or ADP/ATP; AICAR; mTOR; AMPK; Integrin beta (ITGB); REDD1; Growth factor; RTK; ULK; PP2A; MAPK signaling pathway; PI3K (class IA); Cytokine; Cytokine receptor; JAK; PI3K (class II); CREB; GBy; PHLPP; GPCR; TCL1; PI3K (class IB)
Notes on components:
- NOS2 {P}: SOS1; son of sevenless homolog 1 (Drosophila)
- NOS3 {P}: SOS1; son of sevenless homolog 1 (Drosophila)
- GRB2: GRB2; growth factor receptor-bound protein 2
- JAK3: CAV3; caveolin 3
- JAK2: CAV2; caveolin 2
- PTK2: DOCK1; dedicator of cyto-kinesis
- NO: Added ID for Nitric oxide (1+), which makes more sense then NO(radical)
- JAK1: CAV1; caveolin 1 caveolae protein 22kD
- SOS1: SOS1; son of sevenless homolog 1 (Drosophila)
- AKT1S1 {P}: SOS1; son of sevenless homolog 1 (Drosophila)
- NRAS: SOS1; son of sevenless homolog 1 (Drosophila)
- KRAS: SOS1; son of sevenless homolog 1 (Drosophila)
- HRAS: SOS1; son of sevenless homolog 1 (Drosophila)
- RAF1: SOS1; son of sevenless homolog 1 (Drosophila)
- MAP2K2: SOS1; son of sevenless homolog 1 (Drosophila)
- MAP2K1: SOS1; son of sevenless homolog 1 (Drosophila)
- MAPK1: SOS1; son of sevenless homolog 1 (Drosophila)
- MAPK3: SOS1; son of sevenless homolog 1 (Drosophila)
- GSK3B {P}: SOS1; son of sevenless homolog 1 (Drosophila)
- FOXO3 {P}: SOS1; son of sevenless homolog 1 (Drosophila)
- FOXO1 {P}: SOS1; son of sevenless homolog 1 (Drosophila)
- IKBKB {P}: SOS1; son of sevenless homolog 1 (Drosophila)
- BAD {P}: SOS1; son of sevenless homolog 1 (Drosophila)
- CASP9 {P}: SOS1; son of sevenless homolog 1 (Drosophila)
- MDM2 {P}: SOS1; son of sevenless homolog 1 (Drosophila)
- IKBKG {P}: SOS1; son of sevenless homolog 1 (Drosophila)
- CDKN1B {P}: SOS1; son of sevenless homolog 1 (Drosophila)
- CDKN1A {P}: SOS1; son of sevenless homolog 1 (Drosophila)
- NOS1 {P}: SOS1; son of sevenless homolog 1 (Drosophila)
- Insr: GRB2; growth factor receptor-bound protein 2
- Ins1: GRB2; growth factor receptor-bound protein 2
- Ins2: GRB2; growth factor receptor-bound protein 2
References:
- Vanhaesebroeck B et al. (2000) The PI3K-PDK1 connection: more than just a road to PKB. Biochem J. PMID 10698680
- Danen EH et al. (2001) Fibronectin, integrins, and growth control. J Cell Physiol. PMID 11573199
- Petit V et al. (2000) Focal adhesions: structure and dynamics. Biol Cell. PMID 11229600
- Schmitz AA et al. (2000) Rho GTPases: signaling, migration, and invasion. Exp Cell Res. PMID 11082269
- Parsons JT (2003) Focal adhesion kinase: the first ten years. J Cell Sci. PMID 12640026
- Guo W et al. (2004) Integrin signalling during tumour progression. Nat Rev Mol Cell Biol. PMID 15459662
- Comoglio PM et al. (2003) Interactions between growth factor receptors and adhesion molecules: breaking the rules. Curr Opin Cell Biol. PMID 14519391
- Hlobilková A et al. (2003) The mechanism of action of the tumour suppressor gene PTEN. Biomed Pap Med Fac Univ Palacky Olomouc Czech Repub. PMID 15034601
- Lee JW et al. (2004) Mitogenic signal transduction by integrin- and growth factor receptor-mediated pathways. Mol Cells. PMID 15179030
- Nicholson KM et al. (2002) The protein kinase B/Akt signalling pathway in human malignancy. Cell Signal. PMID 11882383
- Berman AE et al. (2003) Integrins: structure and signaling. Biochemistry (Mosc). PMID 14756624
- Oloumi A et al. (2004) Regulation of E-cadherin expression and beta-catenin/Tcf transcriptional activity by the integrin-linked kinase. Biochim Biophys Acta. PMID 15053919
- Schlaepfer DD et al. (2004) Multiple connections link FAK to cell motility and invasion. Curr Opin Genet Dev. PMID 15108811
- Turner CE (2000) Paxillin and focal adhesion signalling. Nat Cell Biol. PMID 11146675
- Stupack DG et al. (2002) Get a ligand, get a life: integrins, signaling and cell survival. J Cell Sci. PMID 12235283
- Mitra SK et al. (2005) Focal adhesion kinase: in command and control of cell motility. Nat Rev Mol Cell Biol. PMID 15688067
- Burridge K et al. (2004) Rho and Rac take center stage. Cell. PMID 14744429